Organism: Pseudoalteromonas atlantica (strain T6c / ATCC BAA-1087)

Sub-pathway: malonyl-CoA from acetyl-CoA
Step 1 of 1: Acetyl-coenzyme A carboxylase carboxyl transferase subunit alpha, gene accA (Patl_1265), UniProt Q15WE7, EC 2.1.3.15
  N(6)-carboxybiotinyl-L-lysyl-[protein] + acetyl-CoA = N(6)-biotinyl-L-lysyl-[protein] + malonyl-CoA [RHEA:54728]
  Location: Cytoplasm
  Function: Component of the acetyl coenzyme A carboxylase (ACC) complex. First, biotin carboxylase catalyzes the carboxylation of biotin on its carrier protein (BCCP) and then the CO(2) group is transferred by the carboxyltransferase to acetyl-CoA to form malonyl-CoA.
  Evidence for the pathway: by sequence model
Step 1 of 1: Acetyl-coenzyme A carboxylase carboxyl transferase subunit beta, gene accD (Patl_1605), UniProt Q15VG1, EC 2.1.3.15
  N(6)-carboxybiotinyl-L-lysyl-[protein] + acetyl-CoA = N(6)-biotinyl-L-lysyl-[protein] + malonyl-CoA [RHEA:54728]
  Cofactors: Zn(2+)
  Location: Cytoplasm
  Evidence for the pathway: by sequence model

Pathway: malonyl-CoA biosynthesis (lipid metabolism) in Pseudoalteromonas atlantica (strain T6c / ATCC BAA-1087).
